Molecular and Physiological Mechanisms Underlying Submerged Germination in Rice
Molecular and Physiological Mechanisms Underlying Submerged Germination in Rice. Shuang Jia, et al. Biology (Basel). 2025 Nov;14(11). PMC12650234, F2

Under normal oxygen conditions (upper panel), the ERF-VII transcription factor in plant cells is labelled and degraded by ubiquitination mediated by ATE1/2 and E3 ligases, resulting in the silencing of hypoxia-responsive genes and maintaining normal respiratory metabolism in the cells. C* represents oxidized cysteine, RC* represents arginine-bound oxidized cysteine. Under hypoxic conditions (lower panel), hypoxic stress triggers intracellular calcium signalling, the accumulation of reactive oxygen species (ROS), and energy depletion (decreased ATP levels), thereby activating the core regulatory factor, SnRK1 kinase. Activated SnRK1 coordinates adaptive response through dual pathways: (I) initiating metabolic processes such as glycolysis, starch degradation, and autophagy to generate energy rapidly; (II) interacted with the ethylene (ET) signalling pathway activated by hypoxia, the transcription factor ERF-VII is activated, which in turn activates the expression of downstream hypoxia-responsive genes, ultimately promoting cell adaptation to hypoxia stress. The solid arrow represents the promoting effect. The figure was charted using BioRender https://www.biorender.com/ (accessed on 18 August 2025) according to the website’s instructions
